Equation: (24R,25R)-3alpha,7alpha,12alpha,24-tetrahydroxy-5beta-cholestan-26-oyl-CoA = (24E)-3alpha,7alpha,12alpha-trihydroxy-5beta-cholest-24-en-26-oyl-CoA + H2O
Left side:
- (24R,25R)-3alpha,7alpha,12alpha,24-tetrahydroxy-5beta-cholestan-26-oyl-CoA [(24R,25R)-3α,7α,12α,24-tetrahydroxy-5β-cholestan-26-oyl-CoA(4−)]: CHEBI:59807; formula C48H76N7O21P3S, charge -4; SMILES C[C@H](CC[C@@H](O)[C@@H](C)C(=O)SCCNC(=O)CCNC(=O)[C@H](O)C(C)(C)COP(=O)([O-])OP(=O)([O-])OC[C@H]1O[C@@H](n2cnc3c(N)ncnc32)[C@H](O)[C@@H]1OP(=O)([O-])[O-])[C@H]1CC[C@H]2[C@@H]3[C@H](O)C[C@@H]4C[C@H](O)CC[C@]4(C)[C@H]3C[C@H](O)[C@]12C
Right side:
- (24E)-3alpha,7alpha,12alpha-trihydroxy-5beta-cholest-24-en-26-oyl-CoA [(24E)-3α,7α,12α-trihydroxy-5β-cholest-24-en-26-oyl-CoA(4−)]: CHEBI:59879; formula C48H74N7O20P3S, charge -4; SMILES C/C(=C\CC[C@@H](C)[C@H]1CC[C@H]2[C@@H]3[C@H](O)C[C@@H]4C[C@H](O)CC[C@]4(C)[C@H]3C[C@H](O)[C@]12C)C(=O)SCCNC(=O)CCNC(=O)[C@H](O)C(C)(C)COP(=O)([O-])OP(=O)([O-])OC[C@H]1O[C@@H](n2cnc3c(N)ncnc32)[C@H](O)[C@@H]1OP(=O)([O-])[O-]
- H2O [water]: CHEBI:15377; formula H2O, charge 0; SMILES O
Reaction SMILES (left to right): [H][C@@]12C[C@H](O)CC[C@]1(C)[C@@]1([H])C[C@H](O)[C@@]3(C)[C@@]([H])(CC[C@]3([H])[C@]([H])(C)CC[C@@H](O)[C@@H](C)C(=O)SCCNC(=O)CCNC(=O)[C@H](O)C(C)(C)COP(=O)([O-])OP(=O)([O-])OC[C@H]3O[C@@H](N4C=NC5=C4N=CN=C5N)[C@H](O)[C@@H]3OP(=O)([O-])[O-])[C@]1([H])[C@H](O)C2>>[H][C@@]12C[C@H](O)CC[C@]1(C)[C@@]1([H])C[C@H](O)[C@@]3(C)[C@@]([H])(CC[C@]3([H])[C@]([H])(C)CC/C=C(\C)C(=O)SCCNC(=O)CCNC(=O)[C@H](O)C(C)(C)COP(=O)([O-])OP(=O)([O-])OC[C@H]3O[C@@H](N4C=NC5=C4N=CN=C5N)[C@H](O)[C@@H]3OP(=O)([O-])[O-])[C@]1([H])[C@H](O)C2.[H]O[H]
Status: approved, chemically balanced.

Enzymes curated in Swiss-Prot (3 proteins, 3 organisms):
- Homo sapiens (Human): HSD17B4 (P51659; physiological direction right-to-left; experimental; PMID:10706581, PMID:9482850)
- Mus musculus (Mouse): Hsd17b4 (P51660; physiological direction right-to-left; experimental; PMID:17442273)
- Rattus norvegicus (Rat): Hsd17b4 (P97852; physiological direction right-to-left; by similarity)

Literature: PMID:9371691, PMID:9482850, PMID:11146090, PMID:12543708, PMID:10706581, PMID:8619845

Enzyme classification: EC 4.2.1.107, 3alpha,7alpha,12alpha-trihydroxy-5beta-cholest-24-enoyl-CoA hydratase
Gene Ontology function: GO:0033989 3alpha,7alpha,12alpha-trihydroxy-5beta-cholest-24-enoyl-CoA hydratase activity
Cross-references: MetaCyc RXN-9847; Reactome R-HSA-192331.3; KEGG R04813
Rhea entry RHEA:18933.
